A compound

Properties
  Formula: C20H16NO4
  Exact mass: 334.1079
  Mol weight: 334.34

Classification
  Phytochemical compounds > Alkaloids > Alkaloids derived from tyrosine > Isoquinoline alkaloids

Name of this compound: Fagaridine
KEGG compound C09430

Cross-references
  CAS: 51059-64-4
  PubChem: 11621
  ChEBI: 4967
  KNApSAcK: C00001856
  J-GLOBAL: J11.199F
